Reaction: H+ + NADPH + O2 + N,N-Dimethylaniline <-> H2O + NADP+ + N,N-Dimethylaniline N-oxide (SABIO-RK)
KEGG Reaction: R03344